Nppb (MGI:MGI:97368)
GO-CAM causal activity model. Organism: Mus musculus.

Annotated activities:
- Nppb acts causally upstream of or within cardiac muscle hypertrophy in response to stress [direct assay: PMID 24137001]
Other statements:
- Nppb (part of protein-containing complex) [sequence orthology: PMID 23382219]